Organism: Arabidopsis thaliana
Source: AraCyc PMN 17

Reaction steps:
1. ammonium + L-glutamate + ATP => H+ + L-glutamine + ADP + phosphate (EC 6.3.1.2)
   enzyme: glutamine synthetase, encoded by GLN1;2 (AT1G66200.3)
   enzyme: glutamate-ammonia ligase, encoded by GLN1;5 (AT1G48470); located in cytosol

Genes (7): GSR2, GLN1;5, GS2, GLN1;4, GLN1.3, GSR 1, NodGS

Pathway name: L-glutamine biosynthesis I

Identifier: GLNSYN-PWY
Pathway class: L-glutamine Biosynthesis; Ammonia Assimilation
Part of: ammonia assimilation cycle I
References: PMID 10482686, 14757761, 1684022, 8096645, 11585846, 16237031

Summary:
Supporting evidence for this pathway in Arabidopsis thaliana col: This pathway is on the list of Common Viridiplantae Pathways (CVP) generated for the COMET project, which includes pathways that are thought to be present in all or most Viridiplantae species including algae. All UPP pathways are automatically imported into databases regardless of Pathologic predictions. Summary from MetaCyc: General background The amino acid glutamine is a constituent of proteins and a nitrogen donor for many biosynthetic reactions, including the biosynthesis of amino acids, purines, pyrimidines, glucosamime and carbamoyl phosphate. The biosynthesis of glutamine is catalyzed by glutamine synthetase, a key enzyme of nitrogen metabolism found in all domains of life. Phylogenetic analysis of glutamine synthetase genes has suggested that they are among the oldest functioning genes in the history of evolution [PMID 8096645]. In microorganisms and plants, glutamine synthetase (also known as GS) has a role in ammonia assimilation in combination with glutamate synthase (glutamine: α-oxoglutarate aminotransferase, or GOGAT) as indicated by the pathway links and pathways ammonia assimilation cycle III and superpathway of ammonia assimilation (plants)). This is known as the GS/GOGAT pathway. About this pathway Three types of glutamine synthetases have been described, differing in number of subunits. The active site residues of all three types are conserved. Glutamine synthetase type I is found mostly in bacteria and archaea, including Escherichia coli and Salmonella enterica (reviewed in [PMID 11585846]). It is a well-studied homododecamer built from two back-to-back hexameric rings. Glutamine synthetase type II is found mostly in eukaryotes and some soil bacteria, but it has also been described in the halophilic archaeon Haloferax mediterranei [PMID 17020556, 16884924]. It is a homooctamer. Glutamine synthetase type III has been described in anaerobic bacteria (such as Ruminococcus albus) and cyanobacteria, and is generally a homohexamer [PMID 16237031].
